Chitin degradation in Escherichia coli O157:H7 (strain EC4115 / EHEC)

Class: Glycan degradation

Member: Chitooligosaccharide deacetylase, gene chbG (ECH74115_2451), UniProt B5YQ20, EC 3.5.1.105
  N,N'-diacetylchitobiose + H2O = N-acetyl-beta-D-glucosaminyl-(1->4)-D-glucosamine + acetate [RHEA:27469]
  diacetylchitobiose-6'-phosphate + H2O = N'-monoacetylchitobiose-6'-phosphate + acetate [RHEA:35083]
  Cofactors: Mg(2+)
  Location: Cytoplasm
  Function: Involved in the degradation of chitin. ChbG is essential for growth on the acetylated chitooligosaccharides chitobiose and chitotriose but is dispensable for growth on cellobiose and chitosan dimer, the deacetylated form of chitobiose. Deacetylation of chitobiose-6-P and chitotriose-6-P is necessary for both the activation of the chb promoter by the regulatory protein ChbR and the hydrolysis of phosphorylated beta-glucosides by the phospho-beta-glucosidase ChbF. Catalyzes the removal of only one acetyl group from chitobiose-6-P to yield monoacetylchitobiose-6-P, the inducer of ChbR and the substrate of ChbF.
  Evidence for the pathway: by sequence model
